# TPD52L1
Organism: Homo sapiens
Identifier: Q16890
Protein name: Tumor protein D53

Regulation collected from pathway and interaction resources:
- MAP3K5 (Mitogen-activated protein kinase kinase kinase 5) acts on TPD52L1 [HPRD, InnateDB, PhosphoPoint; PMID 14761963]
- ESR1 (Estrogen receptor) regulates transcription of TPD52L1 [HTRIdb, PAZAR, ReMap, DoRothEA confidence B; PMID 18414489]
- Binding partners, no direction known: EIF3J [HPRD, SPIKE; PMID 16169070]; GPR135 [HPRD, SPIKE; PMID 16169070]; HDAC1 [HPRD, SPIKE; PMID 16169070]; MAL2 [HPRD, SPIKE; PMID 11549320, 16189514]; TPD52 [HINT, HPRD, HuRI, IntAct, SPIKE; PMID 33961781, 9484778, 16189514]; TPD52L2 [HINT, HPRD, SPIKE; PMID 33961781, 9484778, 17145710]; TPD52L3 [HINT, HPRD, IntAct, SPIKE; PMID 16631610, 33961781, 17145710]; YWHAB [DOMINO, HINT, HPRD, IntAct, Lit-BM-17, SPIKE; PMID 12963375, 24255178, 16189514]; YWHAZ [DOMINO, HPRD, Lit-BM-17, SPIKE; PMID 12963375]

Intercellular roles and location: intracellular